Reaction: NADH (MNXM10) + H(+) (MNXM1) + 1-methyl-4-imidazoleacetic acid (MNXM91418) = 1-methylimidazole-4-acetaldehyde (MNXM5416) + NAD(+) (MNXM8) + H2O (WATER)
Mass and charge balanced.
Compounds:
- NADH (MNXM10; chebi:57945), C21H27N7O14P2, charge -2, SMILES NC(=O)C1=CN([C@@H]2O[C@H](COP(=O)([O-])OP(=O)([O-])OC[C@H]3O[C@@H](N4C=NC5=C4N=CN=C5N)[C@H](O)[C@@H]3O)[C@@H](O)[C@H]2O)C=CC1
- H(+) (MNXM1; mnx:PROTON), H, charge 1, SMILES [H+]
- 1-methyl-4-imidazoleacetic acid (MNXM91418; chebi:1606), C6H8N2O2, charge 0, SMILES CN1C=NC(CC(=O)O)=C1
- 1-methylimidazole-4-acetaldehyde (MNXM5416; chebi:28104), C6H8N2O, charge 0, SMILES CN1C=NC(CC=O)=C1
- NAD(+) (MNXM8; chebi:57540), C21H26N7O14P2, charge -1, SMILES NC(=O)C1=CC=C[N+]([C@@H]2O[C@H](COP(=O)([O-])OP(=O)([O-])OC[C@H]3O[C@@H](N4C=NC5=C4N=CN=C5N)[C@H](O)[C@@H]3O)[C@@H](O)[C@H]2O)=C1
- H2O (WATER; mnx:WATER), H2O, charge 0, SMILES [H]O[H]

The same reaction in each source database:
- BiGG: 2 H+ + Nicotinamide adenine dinucleotide - reduced + 3-Methylimidazoleacetic acid = H2O H2O + Nicotinamide adenine dinucleotide + 3-Methylimidazole acetaldehyde
- KEGG: Methylimidazole acetaldehyde + NAD+ + H2O <=> Methylimidazoleacetic acid + NADH + H+
- ModelSEED: H2O + NAD + Methylimidazoleacetaldehyde = NADH + 2 H+ + Methylimidazoleacetate
- VMH: Water + Nicotinamide adenine dinucleotide + 1-methylimidazole-4-acetaldehyde => 2 h + Nicotinamide adenine dinucleotide - reduced + 3-Methylimidazoleacetic acid

Names: 3-Methylimidazole acetaldehyde:NAD+ oxidoreductase; 3-methylimidazole acetaldehyde:NAD+ oxidoreductase; R04996; aldehyde dehydrogenase [NAD(P)(+)]
EC numbers: 1.2.1.5 (aldehyde dehydrogenase [NAD(P)(+)])
Source identifiers: BiGG MACOXO, KEGG R04996, ModelSEED rxn03400, VMH MACOXO
MetaNetX MNXR101326
